KRT17P6 (Homo sapiens): relations recorded in Comparative Toxicogenomics Database

KRT17P6 is affected by S-(1,2-dichlorovinyl)-L-cysteine [PMID 35811015]; lipopolysaccharide [PMID 35811015].